MNXR175762: RXN-1025.c

Reaction: Alkanes + carbon monoxide(1+) = a very-long-chain fatty aldehyde
Not balanced or not checked.
Compounds:
- Alkanes (MNXM491185; seedM:cpd22334), CH3*, charge 0, SMILES [*]C([H])([H])[H]
- carbon monoxide(1+) (MNXM726638; chebi:58072), CHO, charge 1, SMILES [H]C#[O+]
- a very-long-chain fatty aldehyde (MNXM96241; metacycM:Very-Long-Chain-Aldehydes), C23H45O*, charge 0, SMILES [*]CCCCCCCCCCCCCCCCCCCCCCC=O
EC numbers: 4.1.99.5 (aldehyde oxygenase (deformylating))

The same reaction in each source database:
- ModelSEED rxn20889 (RXN-1025.c): Very-Long-Chain-Aldehydes = CO + Alkanes
- ModelSEED rxn38287 (RXN-1025.r): Very-Long-Chain-Aldehydes = CO + Alkanes
